Argininosuccinate lyase (gene ARGH, UniProt A6LI67, HMDBP12524); also called ASAL, Arginosuccinase

Organism: Parabacteroides distasonis ATCC 8503
EC: 4.3.2.1
Domains: Lyase_1 (PF00206)

Reactions:
reaction R01086 (experimental data)

Pathways:
Alanine, aspartate and glutamate metabolism (map00250); Arginine biosynthesis (map00220); Biosynthesis of amino acids (map01230); Biosynthesis of secondary metabolites (map01110); L-arginine biosynthesis

Associated metabolites:
Carbamoyl

Gene Ontology:
Biological process: arginine biosynthetic process via ornithine
Cellular component: cytoplasm
Molecular function: argininosuccinate lyase activity

References:
PMID 17579514